Organometallic Compounds
Homo sapiens, Comparative Toxicogenomics Database, MeSH D009942

Organometallic Compounds results in increased expression of protein:
- ANXA5, PMAIP1, TP53 (PMID 17210701)
- ENDOG (PMID 21437708)

Organometallic Compounds results in increased activity of protein:
- CASP3, CASP8 (PMID 21194614)
- CASP7 (PMID 24781711)
- CASP9 (PMID 26391003)

Organometallic Compounds results in decreased expression of protein:
- MDM2, MDM4 (PMID 17210701)
- CASP9 (PMID 21437708)
- CCL2 (PMID 22173130)

Organometallic Compounds results in increased activity of:
- CASP3, CASP8, CASP9 (PMID 18760261)

Organometallic Compounds results in increased cleavage of protein:
- CASP3, PARP1 (PMID 24905917)

Organometallic Compounds results in decreased activity of protein:
- GSK3A, GSK3B (PMID 17210701)

Organometallic Compounds binds to protein:
- ALB (PMID 21134604)

Organometallic Compounds results in decreased phosphorylation of protein:
- BAD (PMID 17210701)

Organometallic Compounds affects the activity of protein:
- CASP3 (PMID 24946146)

Organometallic Compounds results in increased expression of mRNA:
- HMOX1 (PMID 22173130)

Organometallic Compounds analog results in decreased activity of protein:
- TOP1 (PMID 21194615)

Interactions in context:
- benzyloxycarbonyl-valyl-alanyl-aspartic acid analog inhibits the reaction [Organometallic Compounds results in increased activity of CASP3 protein] (PMID 24781711)
- Organometallic Compounds results in increased cleavage of and results in increased activity of CASP3 protein (PMID 17210701)
- Organometallic Compounds results in increased cleavage of and results in increased activity of CASP9 protein (PMID 17210701)
- Organometallic Compounds promotes the reaction [[Lipopolysaccharides co-treated with IFNG protein] results in increased expression of HMOX1 mRNA] (PMID 22173130)
- Organometallic Compounds binds to and results in decreased activity of PTPN1 protein (PMID 20383386)
- Organometallic Compounds results in increased expression of and results in increased phosphorylation of TP53 protein (PMID 26391003)

Effects on cell and tissue processes:
- Acetylcysteine inhibits the reaction [Organometallic Compounds results in increased apoptotic process], in HL-60 Cells (PMID 18760261)
- benzoylcarbonyl-aspartyl-glutamyl-valyl-aspartyl-fluoromethyl ketone inhibits the reaction [Organometallic Compounds results in increased apoptotic process], in HL-60 Cells (PMID 18760261)
- benzyloxycarbonyl-isoleucyl-glutamyl-threonyl-aspartic acid fluoromethyl ketone affects the reaction [Organometallic Compounds results in increased apoptotic process], in HL-60 Cells (PMID 18760261)
- benzyloxycarbonyl-leucyl-glutamyl-histidyl-aspartic acid fluoromethyl ketone inhibits the reaction [Organometallic Compounds results in increased apoptotic process], in HL-60 Cells (PMID 18760261)
- Buthionine Sulfoximine promotes the reaction [Organometallic Compounds results in increased apoptotic process], in HL-60 Cells (PMID 18760261)
- CAT inhibits the reaction [Organometallic Compounds results in increased apoptotic process], in HL-60 Cells (PMID 18760261)
- Organometallic Compounds results in increased apoptotic process, in HL-60 Cells (PMID 18760261)
- Organometallic Compounds results in increased apoptotic process, in Blood, Cell Line, Tumor (PMID 24781711, 26391003)
- Organometallic Compounds results in increased apoptotic process, in Lung, Cell Line, Tumor (PMID 24946146)
- Organometallic Compounds results in increased apoptotic process, in Jurkat Cells (PMID 26391003)
- Acetylcysteine inhibits the reaction [Organometallic Compounds results in increased cell death], in HeLa Cells (PMID 24905917)
- benzyloxycarbonyl-valyl-alanyl-aspartic acid analog inhibits the reaction [Organometallic Compounds results in increased cell death], in HeLa Cells (PMID 24905917)
- Organometallic Compounds results in increased cell death, in Blood, Cell Line, Tumor (PMID 26391003)
- Organometallic Compounds results in increased cell death, in Jurkat Cells (PMID 26391003)
- Organometallic Compounds results in increased cell death, in HeLa Cells (PMID 24905917)
- Organometallic Compounds results in increased cell death, in Lung, Cell Line, Tumor (PMID 24905917)
- Organometallic Compounds results in increased cell death, in Brain, Cell Line, Tumor (PMID 24905917)
- Organometallic Compounds results in increased cell death, in MCF-7 Cells (PMID 24905917)
- Organometallic Compounds results in increased cell death, in Bone and Bones, Cell Line, Tumor (PMID 24905917)
- Organometallic Compounds results in decreased cell migration, in Lung, Cell Line, Tumor (PMID 24946146)
- Organometallic Compounds results in decreased cell population proliferation, in HL-60 Cells (PMID 18760261, 26391003)
- Organometallic Compounds results in decreased cell population proliferation, in MCF-7 Cells (PMID 24781711, 26391003)
- Organometallic Compounds results in decreased cell population proliferation, in Prostate, Cell Line, Tumor (PMID 24781711)
- Organometallic Compounds results in decreased cell population proliferation, in Bone and Bones, Cell Line, Tumor (PMID 24781711)
- Organometallic Compounds results in decreased cell population proliferation, in Blood, Cell Line, Tumor (PMID 24781711, 26391003)
- Organometallic Compounds results in decreased cell population proliferation, in Jurkat Cells (PMID 24781711, 26391003)
- Organometallic Compounds results in decreased cell population proliferation, in HeLa Cells (PMID 23843095, 24905917, 26391003)
- Organometallic Compounds results in decreased cell population proliferation, in Hep G2 Cells (PMID 23843095)
- Organometallic Compounds results in decreased cell population proliferation, in Liver, Cell Line, Tumor (PMID 23843095)
- Organometallic Compounds results in decreased cell population proliferation, in Ovary, Cell Line, Tumor (PMID 23829568)
- Organometallic Compounds results in decreased cell population proliferation, in Lung, Cell Line, Tumor (PMID 24946146, 26391003)
- Organometallic Compounds results in decreased cell population proliferation, in HT29 Cells (PMID 26391003)
- Organometallic Compounds results in decreased cell population proliferation, in Colon, Cell Line, Tumor (PMID 26391003)
- Organometallic Compounds results in decreased cell population proliferation, in Breast, Cell Line, Tumor (PMID 26391003)
- Organometallic Compounds results in decreased cell population proliferation, in Stomach, Cell Line, Tumor (PMID 26391003)
- Organometallic Compounds results in decreased cell population proliferation, in Pancreas, Cell Line, Tumor (PMID 26391003)
- Organometallic Compounds affects cellular response to DNA damage stimulus, in Lung, Cell Line, Tumor (PMID 24946146)
- Acetylcysteine inhibits the reaction [Organometallic Compounds results in increased detection of oxidative stress], in HeLa Cells (PMID 24905917)
- Organometallic Compounds results in increased detection of oxidative stress, in HeLa Cells (PMID 24905917)
- Organometallic Compounds results in decreased glutathione biosynthetic process, in HeLa Cells (PMID 24905917)
- 2-(2-amino-3-methoxyphenyl)-4H-1-benzopyran-4-one inhibits the reaction [Organometallic Compounds results in increased positive regulation of cell death], in Prostate, Cell Line, Tumor (PMID 21501578)
- Acetylcysteine inhibits the reaction [Organometallic Compounds results in increased positive regulation of cell death], in Prostate, Cell Line, Tumor (PMID 21501578)
- Organometallic Compounds results in increased positive regulation of cell death, in Monocytes, Cell Line, Tumor (PMID 21501578)
- Organometallic Compounds results in increased positive regulation of cell death, in Astrocytes, Cell Line, Tumor (PMID 21501578)
- Organometallic Compounds results in increased positive regulation of cell death, in Neurons, Cell Line, Tumor (PMID 21501578)
- pyrazolanthrone inhibits the reaction [Organometallic Compounds results in increased positive regulation of cell death], in Prostate, Cell Line, Tumor (PMID 21501578)
- Buthionine Sulfoximine promotes the reaction [Organometallic Compounds results in decreased regulation of mitochondrial membrane potential], in HL-60 Cells (PMID 18760261)
- Organometallic Compounds affects regulation of mitochondrial membrane potential, in Lung, Cell Line, Tumor (PMID 24946146)
- Organometallic Compounds results in decreased regulation of mitochondrial membrane potential, in HL-60 Cells (PMID 18760261)
- Organometallic Compounds results in increased response to oxidative stress, in HL-60 Cells (PMID 18760261)
